Curated chemical-gene interactions, Comparative Toxicogenomics Database
Organism: Mus musculus

The compound results in decreased expression of protein:
- Gsr (PMID 22221582)
- Trpc6 (PMID 22031853)

The compound results in increased expression of mRNA:
- Cxcl12 (PMID 18227068)

Interactions in context:
- the compound inhibits the reaction [Streptozocin results in increased expression of AGER mRNA] (PMID 19833897)
- [Dietary Fats co-treated with the compound] results in increased expression of AKT1 protein (PMID 26397111)
- [Dietary Fats co-treated with the compound] results in increased expression of AKT2 protein (PMID 26397111)
- the compound inhibits the reaction [APOE gene mutant form results in increased abundance of Superoxides] (PMID 11397713)
- the compound inhibits the reaction [Acetaminophen results in increased activity of CASP3 protein] (PMID 11343246)
- the compound inhibits the reaction [Acetaminophen results in increased activity of CASP9 protein] (PMID 11343246)
- the compound inhibits the reaction [HMGB1 protein results in decreased expression of CDH5 protein] (PMID 25979658)
- the compound inhibits the reaction [[Streptozocin co-treated with Oxygen deficiency] results in decreased expression of CXCL12 mRNA] (PMID 18227068)
- the compound inhibits the reaction [SLC2A4 gene mutant form results in increased expression of GSR protein] (PMID 22221582)
- the compound inhibits the reaction [Oxygen deficiency results in decreased expression of HIF1A mRNA] (PMID 21382473)
- the compound inhibits the reaction [HMGB1 protein results in decreased expression of TJP1 protein] (PMID 25979658)
- the compound inhibits the reaction [Streptozocin results in increased expression of HMGB1 mRNA] (PMID 19833897)
- the compound promotes the reaction [Dietary Fats results in increased expression of HMOX1 mRNA] (PMID 26397111)
- the compound inhibits the reaction [IL1B protein results in increased expression of TP53 protein] (PMID 12384474)
- the compound inhibits the reaction [Oxidopamine promotes the reaction [MAPK8 protein binds to and results in increased phosphorylation of JUN protein]] (PMID 10397638)
- the compound inhibits the reaction [15-deoxy-delta(12,14)-prostaglandin J2 results in increased phosphorylation of MAPK1 protein] (PMID 12083801)
- the compound inhibits the reaction [ciglitazone results in increased phosphorylation of MAPK1 protein] (PMID 12083801)
- the compound inhibits the reaction [15-deoxy-delta(12,14)-prostaglandin J2 results in increased phosphorylation of MAPK3 protein] (PMID 12083801)
- the compound inhibits the reaction [ciglitazone results in increased phosphorylation of MAPK3 protein] (PMID 12083801)
- the compound inhibits the reaction [Streptozocin results in increased expression of S100A8 mRNA] (PMID 19833897)
- the compound inhibits the reaction [SLC2A4 gene mutant form results in increased abundance of Glutathione Disulfide] (PMID 22221582)
- the compound inhibits the reaction [Oxygen deficiency results in decreased activity of SOD1 protein] (PMID 21382473)
- the compound inhibits the reaction [Oxygen deficiency results in decreased expression of SOD1 mRNA] (PMID 21382473)
- the compound inhibits the reaction [Oxygen deficiency results in decreased activity of SOD2 protein] (PMID 21382473)
- the compound inhibits the reaction [Oxygen deficiency results in decreased expression of SOD2 mRNA] (PMID 21382473)

Effects on cell and tissue processes:
- the compound promotes the reaction [INS1 protein results in increased activation of protein kinase B activity], in Epididymis, Adipose Tissue, White (PMID 26397111)
- the compound promotes the reaction [INS1 protein results in increased activation of protein kinase B activity], in Quadriceps Muscle (PMID 26397111)
- the compound promotes the reaction [PNPLA2 gene mutant form results in increased detection of oxidative stress], in Heart (PMID 23867907)
- the compound affects energy homeostasis, in Tissues (PMID 26397111)
- the compound inhibits the reaction [Dietary Fats results in decreased glucose homeostasis], in Blood (PMID 26397111)
- the compound inhibits the reaction [[Dietary Fats results in decreased glucose homeostasis] which results in increased abundance of Blood Glucose], in Blood (PMID 26397111)
- tin mesoporphyrin promotes the reaction [the compound inhibits the reaction [Dietary Fats results in decreased glucose homeostasis]], in Blood (PMID 26397111)
- tin mesoporphyrin promotes the reaction [the compound inhibits the reaction [[Dietary Fats results in decreased glucose homeostasis] which results in increased abundance of Blood Glucose]], in Blood (PMID 26397111)
- the compound results in increased negative regulation of inflammatory response, in Liver (PMID 17661402)
- the compound inhibits the reaction [APOE gene mutant form inhibits the reaction [1,1-diethyl-2-hydroxy-2-nitrosohydrazine results in increased negative regulation of vasoconstriction]], in Aorta (PMID 11397713)
- the compound inhibits the reaction [APOE gene mutant form inhibits the reaction [Acetylcholine results in increased negative regulation of vasoconstriction]], in Aorta (PMID 11397713)
- the compound inhibits the reaction [Dietary Fats results in increased positive regulation of adipose tissue development], in Epididymis, Adipose Tissue, White (PMID 26397111)
- the compound inhibits the reaction [Dietary Fats results in increased positive regulation of adipose tissue development], in Subcutaneous Fat (PMID 26397111)
- the compound results in decreased positive regulation of adipose tissue development, in Subcutaneous Fat (PMID 26397111)
- the compound results in decreased positive regulation of adipose tissue development, in Epididymis, Adipose Tissue, White (PMID 26397111)
- the compound inhibits the reaction [IL1B protein results in increased positive regulation of apoptotic process], in Heart, Fibroblasts, Cells, Cultured (PMID 12384474)
- [the compound results in decreased positive regulation of reactive oxygen species biosynthetic process] inhibits the reaction [SIRT4 promotes the reaction [AGT protein modified form results in increased positive regulation of cell growth]], in Myocytes, Cardiac (PMID 27099261)
- the compound promotes the reaction [Antigens results in increased positive regulation of hydrogen peroxide biosynthetic process], in Bone Marrow, Mast Cells, Cells, Cultured (PMID 19467708)
- the compound results in decreased positive regulation of multicellular organism growth (PMID 26397111)
- the compound inhibits the reaction [Oxidopamine results in increased positive regulation of neuron apoptotic process], in Mesencephalon, Dopaminergic Neurons, Cell Line (PMID 10397638)
- the compound inhibits the reaction [Streptozocin results in increased positive regulation of post-translational protein modification], in Aorta (PMID 19833897)
- the compound results in decreased positive regulation of reactive oxygen species biosynthetic process, in Heart (PMID 27099261)
- the compound inhibits the reaction [Antigens results in increased positive regulation of superoxide anion generation], in Bone Marrow, Mast Cells, Cells, Cultured (PMID 19467708)
- the compound inhibits the reaction [Arsenic Trioxide results in increased positive regulation of superoxide anion generation], in Embryo, Mammalian, Fibroblasts, Cells, Cultured (PMID 27638049)
- the compound results in increased reduction of food intake in response to dietary excess (PMID 26397111)
- the compound inhibits the reaction [Dietary Fats results in increased regulatory T cell apoptotic process], in Liver (PMID 17661402)
- the compound inhibits the reaction [Dietary Fats results in decreased response to insulin], in Blood (PMID 26397111)
- tin mesoporphyrin promotes the reaction [the compound inhibits the reaction [Dietary Fats results in decreased response to insulin]], in Blood (PMID 26397111)

Compound: manganese(III)-tetrakis(4-benzoic acid)porphyrin (MeSH C097284)
